A biosynthetic gene cluster
Organism: Neonectria sp. DH2 (NCBI taxon 1735992)
Biosynthetic class: PKS; NRPS, Type I
Locus: RQWH01000002.1, positions 1095184-1117000. Evidence linking the locus to the compound: Heterologous expression
Annotation: completeness unknown, quality questionable, entry retired (Duplicate of BGC0002035).

References: PMID 31216742

This cluster makes ilicicolin H, ilicicolin J (MIBiG BGC0002727).

Compounds
- ilicicolin H
- ilicicolin J

See also: BGC0002035